Pathway figure: Leonurine Protects Bone Mesenchymal Stem Cells from Oxidative Stress by Activating Mitophagy through PI3K/Akt/mTOR Pathway
Paper: Leonurine Protects Bone Mesenchymal Stem Cells from Oxidative Stress by Activating Mitophagy through PI3K/Akt/mTOR Pathway. Bingkun Zhao, et al. Cells. 2022 Jun;11(11):1724. PMC9179429, F8

Caption: Mechanisms underlying our results. Leonurine ameliorates ROS damage to BMSCs by blocking ROS generation cycle by mitophagy to keep mitochondrial quality control. The mechanism probably involves the moderate activation of the PI3K-AKT-mTOR pathway. Therefore, leonurine can activate mitophagy to alleviate damage to BMSCs form ROS overload by the moderate PI3K-AKT-mTOR pathway.
